MNXR163460: (E)-phenylacetaldehyde oxime,[reduced NADPH---hemoprotein reductase],glutathione:oxygen oxidoreductase (oxime-hydroxylating)

Reaction: (E)-phenylacetaldehyde oxime + glutathione + [Reduced NADPH---hemoprotein reductase] + O2 = (Z)-1-(glutathione-S-yl)-2-phenylacetohydroximate + [Oxidized NADPH---hemoprotein reductase] + 2 H2O
Not balanced or not checked.
Compounds:
- (E)-phenylacetaldehyde oxime (MNXM1108058; chebi:47793), C8H9NO, charge 0, SMILES O/N=C/CC1=CC=CC=C1
- glutathione (MNXM490899; chebi:57925), C10H16N3O6S, charge -1, SMILES [NH3+][C@@H](CCC(=O)N[C@@H](CS)C(=O)NCC(=O)[O-])C(=O)[O-]
- [Reduced NADPH---hemoprotein reductase] (MNXM728239; keggC:C03024)
- O2 (MNXM735438; chebi:15379), O2, charge 0, SMILES O=O
- (Z)-1-(glutathione-S-yl)-2-phenylacetohydroximate (MNXM12636; chebi:136447), C18H23N4O7S, charge -1, SMILES [NH3+][C@@H](CCC(=O)N[C@@H](CS/C(CC1=CC=CC=C1)=N\O)C(=O)NCC(=O)[O-])C(=O)[O-]
- [Oxidized NADPH---hemoprotein reductase] (MNXM729103; keggC:C03161)
- H2O (WATER; mnx:WATER), H2O, charge 0, SMILES [H]O[H]
EC numbers: 1.14.14.45 (aromatic aldoxime N-monooxygenase)

The same reaction in each source database:
- KEGG R11737 ((E)-phenylacetaldehyde oxime,[reduced NADPH---hemoprotein reductase],glutathione:oxygen oxidoreductase (oxime-hydroxylating)): (E)-Phenylacetaldoxime + [Reduced NADPH---hemoprotein reductase] + Glutathione + Oxygen <=> S-[(Z)-N-Hydroxy(phenyl)acetimidoyl]-L-glutathione + [Oxidized NADPH---hemoprotein reductase] + 2 H2O
